# IL10 signalling
Organism: Mus musculus
Source: CellChatDB v2

Ligand -> receptor pairs (+ joins subunits):
- Il10 -> Il10ra+Il10rb (secreted signaling; KEGG: mmu04060)
- Il19 -> Il20ra+Il20rb (secreted signaling; KEGG: mmu04060)
- Il20 -> Il20ra+Il20rb (secreted signaling; KEGG: mmu04060)
- Il24 -> Il20ra+Il20rb (secreted signaling; KEGG: mmu04060)
- Il20 -> Il22ra1+Il20rb (secreted signaling; KEGG: mmu04060)
- Il24 -> Il22ra1+Il20rb (secreted signaling; KEGG: mmu04060)
- Il22 -> Il22ra1+Il10rb (secreted signaling; KEGG: mmu04060)

Ligand-side genes: Il10 (Interleukin-10); Il19 (Interleukin-19); Il20 (Interleukin-20); Il22 (Interleukin-22); Il24 (Interleukin-24)
Receptor genes: Il10ra (Interleukin-10 receptor subunit alpha); Il10rb (Interleukin-10 receptor subunit beta); Il20ra (Interleukin-20 receptor subunit alpha); Il20rb; Il22ra1 (Interleukin-22 receptor subunit alpha-1)